EC 4.1.1.81: threonine-phosphate decarboxylase (BRENDA)
Reaction: L-threonine O-3-phosphate = (R)-1-aminopropan-2-yl phosphate + CO2
Class: Lyases > Carbon-carbon lyases > Carboxy-lyases
Synonyms: CobD, CobD gene product, L-threonine-O-3-phosphate decarboxylase
BRENDA pathways: aminopropanol phosphate biosynthesis
KEGG pathways: Porphyrin metabolism
MetaCyc pathways: aminopropanol phosphate biosynthesis I

Protein in Methanosarcina mazei: MM_2060 (Q8PVB1) (bifunctional enzyme with L-threonine-O-3-phosphate decarboxylase (EC 4.1.1.81) and L-Thr kinase activities (EC 2.7.1.177)) [Tavares 2018]; cobD (Q8PVB2) [Tavares 2019]
Natural substrates and products in Methanosarcina mazei: L-threonine O-3-phosphate -> (R)-1-aminopropan-2-yl phosphate + CO2 [Tavares 2019]
Substrates and products in Methanosarcina mazei: L-threonine O-3-phosphate -> (R)-1-aminopropan-2-yl phosphate + CO2 [Tavares 2018]; bifunctional enzyme with L-threonine-O-3-phosphate decarboxylase (EC 4.1.1.81) and L-Thr kinase activities (EC 2.7.1.177). Using ATP and L-Thr as substrates, the enzyme generates ADP, L-Thr-P, and (R)-1-aminopropan-2-ol O-phosphate as products. No substrate: L-serine phosphate [Tavares 2018]
Cofactors in Methanosarcina mazei: 4Fe-4S-center [Tavares 2019]; pyridoxal 5'-phosphate [Tavares 2019]
Metals and ions in Methanosarcina mazei: Fe2+ (the wild-type MmCobD that is normoxically or anoxically purified and then reconstituted, or anoxically purified without reconstitution contains an average of 25 Fe atoms per monomer, with rather poor standard deviations . The C-terminus of MmCobD contains one or more [4Fe-4S] 2+ cluster(s). Although these [4Fe-4S]2+ cluster(s) are not required for activity, perturbations in the C-terminal domain result in the loss of Fe2+ and alterations in the enzyme activities associated with the N-terminus. The C-terminus is not required for the kinase or decarboxylase activities, the [4Fe-4S]2+ cluster-containing C-terminus may have a regulatory role, perhaps by gating the active site or facilitating the decarboxylation and or kinase reactions. Fe2+ is not detected in the N-terminus only (MmCobD1-385) protein sample) [Tavares 2019]; enzyme CobD contains metallocenters needed for optimal activity, MmCobD is a ferroprotein [Tavares 2019]
KM in Methanosarcina mazei: Michaelis-Menten kinetics [Tavares 2019]
Function in Methanosarcina mazei: physiological function (CobD is able to complement a Salmonella enterica CobD mutant) [Tavares 2018]; evolution (the CobD protein from Methanosarcina mazei differs from other CobD homologues by the presence of a 111-amino acid cysteine-rich extended C-terminus (MmCobD386-497) annotated as a putative metal-binding domain or zinc finger protein, but it actually is a ferroprotein. This C-terminal domain is sometimes encoded as an independent protein and other times fused to other Cba biosynthetic proteins (e.g. CbiZ, CbiA, CbiH, or BtuC)) [Tavares 2019]; malfunction (there is a 2600fold decrease in catalytic efficiency (kcat/Km) when the C-terminus is removed, or a 1200fold decrease when the enzyme is purified normoxically) [Tavares 2019]; MmCobD displays redox-sensitivity [Tavares 2019]; physiological function (MmCobD is a bifunctional enzyme with L-threonine (L-Thr) kinase (PduX, EC 2.7.1.177) and pyridoxal 5'-phosphate (PLP)-dependent L-threonine phosphate (L-Thr-P) decarboxylase activities needed to synthesize the (R)-1-amino-propan-2-ol O-phosphate (a.k.a. (R)-1-amino-2-propanol-O-2-phosphate, AP-P) moiety of cobalamin (Cbl)) [Tavares 2019]
Variants in Methanosarcina mazei: C434A (site-directed mutagenesis, the MmCobDC434A variant has an ATPase activity that is comparable to wild-type despite having a growth phenotype similar to the DELTApduX vector control) [Tavares 2019]; C458A (site-directed mutagenesis, the MmCobDC458A variant has an ATPase activity that is comparable to wild-type despite having a growth phenotype similar to the DELTApduX vector control. The mutant variant has the lowest Fe to protein ratio) [Tavares 2019]; K234A (site-directed mutagenesis, the mutat variant lacks the ability to bind PLP effectively, resulting in 19 Fe per monomer, which is reduced compared to wild-type) [Tavares 2019]
Purification in Methanosarcina mazei: when purified under anoxic conditions, CobD displayed Michaelis-Menten kinetics and has 1000fold higher affinity for ATP and 1300fold higher catalytic efficiency than CobD purified under oxic conditions [Tavares 2018]
Names used in Methanosarcina mazei: CobD [Tavares 2018, Tavares 2019]; MM2060 [Tavares 2018]; L-Thr kinase/L-Thr-P decarboxylase [Tavares 2019]; L-Thr kinase/L-Thr-phosphate decarboxylase [Tavares 2019]; MmCobD [Tavares 2019]; also see for L-Thr kinase, EC 2.7.1.177 [Tavares 2019]

Protein in Salmonella enterica: studied in [Cheong 2002a, Cheong 2002b]
Natural substrates and products in Salmonella enterica: L-threonine O-3-phosphate -> (R)-1-aminopropan-2-yl phosphate + CO2 [Cheong 2002a]; L-threonine O-3-phosphate -> (R)-1-aminopropan-2-yl phosphate + CO2 (biosynthetic pathway of cobalamin, essential cofactor for many living organisms, only synthesized de novo by bacteria and archaea; product: precursor for the linkage between the nucleotide loop and the corrin ring in cobalamin) [Cheong 2002a]; L-threonine O-3-phosphate -> (R)-1-aminopropan-2-yl phosphate + CO2 (de novo synthesis of enzymatic cofactors, cobalamin biosynthetic pathway; product: precursor for the linkage between the nucleotide loop and the corrin ring in cobalamin) [Cheong 2002b]
Substrates and products in Salmonella enterica: L-threonine O-3-phosphate -> (R)-1-aminopropan-2-yl phosphate + CO2 [Cheong 2002b]
Subunits in Salmonella enterica: dimer [Cheong 2002a, Cheong 2002b]
Molecular weight in Salmonella enterica: 40800 Da [Cheong 2002a]
Crystal structure in Salmonella enterica: crystals grown from hanging drops, CobD crystallizes in orthorhombic space group I222, unit cell dimensions a = 67.96 A, b = 101.55 A, and c = 117.23 A [Cheong 2002a]; crystals belong to space group I222 with unit cell dimensions a : 66.6 A, b : 103.2 A, and c : 117.1 A, apo-CobD crystals belong to space group I222 with unit cell dimensions a : 76.0 A, b : 103.3 A, and c : 109.3 A [Cheong 2002b]
Cloning in Salmonella enterica: overproduced in Escherichia coli [Cheong 2002a]
Names used in Salmonella enterica: CobD [Cheong 2002a, Cheong 2002b]; CobD gene product [Cheong 2002a]

Protein in Salmonella enterica subsp. enterica serovar Typhimurium: cobD (P97084) [Brushaber 1998]
Natural substrates and products in Salmonella enterica subsp. enterica serovar Typhimurium: L-threonine O-3-phosphate -> (R)-1-aminopropan-2-yl phosphate + CO2 [Brushaber 1998]; L-threonine O-3-phosphate -> (R)-1-aminopropan-2-yl phosphate + CO2 (adenosylcobalamin biosynthesis, end product of the corrin ring biosynthetic pathway is 5'-deoxyadenosylcobinamide phosphate, not 5'-deoxyadenosylcobinamide) [Brushaber 1998]
Substrates and products in Salmonella enterica subsp. enterica serovar Typhimurium: L-threonine O-3-phosphate -> (R)-1-aminopropan-2-yl phosphate + CO2 (enzyme shows stereospecificity for the L-isomer, unable to decarboxylate the D-isomer) [Brushaber 1998]; CobD does not have lactaldehyde aminotransferase activity [Brushaber 1998]
Molecular weight in Salmonella enterica subsp. enterica serovar Typhimurium: 40800 Da (predicted from nucleotide sequence) [Brushaber 1998]
Cloning in Salmonella enterica subsp. enterica serovar Typhimurium: cloned, sequenced and overexpressed [Brushaber 1998]
Names used in Salmonella enterica subsp. enterica serovar Typhimurium: CobD [Brushaber 1998]

Protein in Methanosarcina mazei Goe1: MM_2060 (Q8PVB1) (bifunctional enzyme with L-threonine-O-3-phosphate decarboxylase (EC 4.1.1.81) and L-Thr kinase activities (EC 2.7.1.177)) [Tavares 2018]; cobD (Q8PVB2) [Tavares 2019]
Natural substrates and products in Methanosarcina mazei Goe1: L-threonine O-3-phosphate -> (R)-1-aminopropan-2-yl phosphate + CO2 [Tavares 2019]
Substrates and products in Methanosarcina mazei Goe1: L-threonine O-3-phosphate -> (R)-1-aminopropan-2-yl phosphate + CO2 [Tavares 2018]; bifunctional enzyme with L-threonine-O-3-phosphate decarboxylase (EC 4.1.1.81) and L-Thr kinase activities (EC 2.7.1.177). Using ATP and L-Thr as substrates, the enzyme generates ADP, L-Thr-P, and (R)-1-aminopropan-2-ol O-phosphate as products. No substrate: L-serine phosphate [Tavares 2018]

Protein in Sulfurospirillum multivorans: studied in [Keller 2016]
Natural substrates and products in Sulfurospirillum multivorans: L-serine O-3-phosphate -> ethanolamine-phosphate + CO2 [Keller 2016]
Substrates and products in Sulfurospirillum multivorans: L-threonine O-3-phosphate -> (R)-1-aminopropan-2-yl phosphate + CO2 [Keller 2016]
Function in Sulfurospirillum multivorans: physiological function (the product of the SMUL_1544 gene complements a Salmonella enterica CobD mutant lacking an L-threonine-O-3-phosphate decarboxylase) [Keller 2016]
Names used in Sulfurospirillum multivorans: SMUL_1544 [Keller 2016]

Protein in Sulfurospirillum multivorans DSM 12446: studied in [Keller 2016]
Natural substrates and products in Sulfurospirillum multivorans DSM 12446: L-serine O-3-phosphate -> ethanolamine-phosphate + CO2 [Keller 2016]
Substrates and products in Sulfurospirillum multivorans DSM 12446: L-threonine O-3-phosphate -> (R)-1-aminopropan-2-yl phosphate + CO2 [Keller 2016]

Protein in no activity in eukaryota: studied in [Cheong 2002a]

References:
[Cheong 2002a] Cheong, C.G.; Bauer, C.B.; Brushaber, K.R.; Escalante-Semerena, J.C.; Rayment, I. Three-dimensional structure of the L-threonine-O-3-phosphate decarboxylase (CobD) enzyme from Salmonella enterica (2002), Biochemistry, 41, 4798-4808.
[Brushaber 1998] Brushaber, K.R.; O'Toole, G.A.; Escalante-Semerena, J.C. CobD, a novel enzyme with L-threonine-O-3-phosphate decarboxylase activity, is responsible for the synthesis of (R)-1-amino-2-propanol O-2-phosphate, a proposed new intermediate in cobalamin biosynthesis in Salmonella typhimurium LT2 (1998), J. Biol. Chem., 273, 2684-2691.
[Cheong 2002b] Cheong, C.G.; Escalante-Semerena, J.C.; Rayment, I. Structural studies of the L-threonine-O-3-phosphate decarboxylase (CobD) enzyme from Salmonella enterica: The apo, substrate, and product-aldimine complexes (2002), Biochemistry, 41, 9079-9089.
[Tavares 2018] Tavares, N.K.; Zayas, C.L.; Escalante-Semerena, J.C. The Methanosarcina mazei MM2060 gene encodes a bifunctional kinase/decarboxylase enzyme involved in cobamide biosynthesis (2018), Biochemistry, 57, 4478-4495 .
[Keller 2016] Keller, S.; Treder, A.; von Reuss, S.H.; Escalante-Semerena, J.C.; Schubert, T. The SMUL_1544 gene product governs norcobamide biosynthesis in the tetrachloroethene-respiring bacterium Sulfurospirillum multivorans (2016), J. Bacteriol., 198, 2236-2243 .
[Tavares 2019] Tavares, N.K.; Stracey, N.; Brunold, T.C.; Escalante-Semerena, J.C. The L-Thr kinase/l-Thr-phosphate decarboxylase (CobD) enzyme from Methanosarcina mazei Goe1 contains metallocenters needed for optimal activity (2019), Biochemistry, 58, 3260-3279 .